Organism: Homo sapiens
Source: scConnect, family

Members (2):
1. TRIM21, TRIM38

Category: 2.3.2.27 RING-type E3 ubiquitin transferase